MRE11A: innate immunity interactions
Curated in InnateDB. Organism: Homo sapiens.

- MECOM interacts with MRE11A (physical association). anti bait coimmunoprecipitation, epithelial cell, ovary adenocarcinoma cell line, PMID 23858473
- Phosphorylation of MRE11A by ATM (phosphorylation reaction; ATM as enzyme, MRE11A as enzyme target). in-gel kinase assay, PMID 10608806